One subsystem of Kim2021 - Development of a Genome-Scale Metabolic Model and Phenome Analysis of the Probiotic Escherichia coli Strain Nissle 1917 (BioModels BIOMD0000001062), a genome-scale metabolic model of Escherichia coli: 20 reactions and 22 genes.
The model assigns no subsystems; reactions are grouped by the KEGG pathway of their KEGG reaction, so a group may be only a fragment of its pathway.

1. L-rhamnose isomerase, EC 5.3.1.14
   L-Rhamnose <=> L-Rhamnulose  (cytosol)
   Genes: rhaA

2. Rhamnulokinase, EC 2.7.1.5
   ATP + L-Rhamnulose => ADP + H+ + L-Rhamnulose 1-phosphate  (cytosol)
   Genes: rhaB

3. Rhamnulose-1-phosphate aldolase, EC 4.1.2.19
   L-Rhamnulose 1-phosphate <=> Dihydroxyacetone phosphate + L-Lactaldehyde  (cytosol)
   Genes: rhaD

4. L-fuculose 1-phosphate aldolase, EC 4.1.2.17
   L-Fuculose 1-phosphate <=> Dihydroxyacetone phosphate + L-Lactaldehyde  (cytosol)
   Genes: ygbL or fucA

5. Triose-phosphate isomerase, EC 5.3.1.1
   Dihydroxyacetone phosphate <=> Glyceraldehyde 3-phosphate  (cytosol)
   Genes: tpiA

6. Hexokinase (D-mannose:ATP), EC 2.7.1.1, 2.7.1.7
   D-Mannose + ATP => ADP + H+ + D-Mannose 6-phosphate  (cytosol)

7. Mannose-6-phosphate isomerase, EC 5.3.1.8
   D-Mannose 6-phosphate <=> D-Fructose 6-phosphate  (cytosol)
   Genes: manA

8. Sorbitol-6-phosphate dehydrogenase, EC 1.1.1.140
   D-Sorbitol 6-phosphate + NAD+ <=> D-Fructose 6-phosphate + H+ + NADH  (cytosol)
   Genes: srlD or ECOLIN_RS23215

9. Mannitol-1-phosphate 5-dehydrogenase, EC 1.1.1.17
   D-Mannitol 1-phosphate + NAD+ <=> D-Fructose 6-phosphate + H+ + NADH  (cytosol)
   Genes: mtlD

10. Allulose 6-phosphate epimerase, EC 5.1.3.-
   Allulose 6-phosphate <=> D-Fructose 6-phosphate  (cytosol)
   Genes: alsE

11. Phosphomannomutase, EC 5.4.2.8
   D-Mannose 1-phosphate <=> D-Mannose 6-phosphate  (cytosol)
   Genes: cpsG

12. L-fuculokinase, EC 2.7.1.51
   ATP + L-fuculose => L-Fuculose 1-phosphate + ADP + H+  (cytosol)
   Genes: fucK

13. Allose kinase, EC 2.7.1.55
   D-Allose + ATP => ADP + D-Allose 6-phosphate + H+  (cytosol)
   Genes: alsK

14. Allose 6-phosphate isomerase, EC 5.3.1.6
   D-Allose 6-phosphate <=> Allulose 6-phosphate  (cytosol)
   Genes: rpiB

15. D sorbitol dehydrogenase  D fructose producing, EC 1.1.1.14, 1.1.1.15
   D-Sorbitol + NAD+ <=> D-Fructose + H+ + NADH  (cytosol)
   Genes: ECOLIN_RS09895 or ECOLIN_RS14410

16. Hexokinase (D-fructose:ATP), EC 2.7.1.1, 2.7.1.4
   ATP + D-Fructose => ADP + D-Fructose 6-phosphate + H+  (cytosol)
   Genes: mak

17. GDP-D-mannose dehydratase, EC 4.2.1.47
   GDP-D-mannose => GDP-4-dehydro-6-deoxy-D-mannose + H2O  (cytosol)
   Genes: gmd

18. Mannose-1-phosphate guanylyltransferase (GDP), EC 2.7.7.22
   GDP + H+ + D-Mannose 1-phosphate => GDP-D-mannose + Phosphate  (cytosol)
   Genes: cpsB

19. GDP-mannose phyrophosphatase, EC 3.6.1.-, 3.6.1.21
   GDP-D-mannose + H2O => GMP + 2 H+ + D-Mannose 1-phosphate  (cytosol)
   Genes: nudK

20. Mannose 1 phosphate guanylyltransferase, EC 2.7.7.13
   GTP + H+ + D-Mannose 1-phosphate => GDP-D-mannose + Diphosphate  (cytosol)
   Genes: ECOLIN_RS12000 or cpsB

Subsystem: Fructose and mannose metabolism